EIF1B-AS1 (Homo sapiens): relations recorded in Comparative Toxicogenomics Database

EIF1B-AS1 is affected by aflatoxin B1 [PMID 30157460]; benzo[e]pyrene [PMID 30157460]; butanal [PMID 26079696]; methapyrilene [PMID 30157460]; pentanal [PMID 26079696].